Unknown ABC transporters

Organism: Bacillus subtilis 168
Source: SubtiWiki functional category

Genes and their functions:
- lplA (BSU_07100): unknown
   localization: associated to the membrane (via lplB-lplC) [PMID 10092453]
- lplB (BSU_07110): unknown
   localization: cell membrane [PMID 10092453]
- lplC (BSU_07120): unknown
   localization: cell membrane [PMID 10092453]
- yckA (BSU_03370): unknown
   localization: cell membrane [PMID 10092453]
- yckB (BSU_03380): unknown
   localization: associated to the membrane (via yckA) [PMID 10092453]
- yhcJ (BSU_09110): unknown
   localization: cell membrane (according to UniProt)
- yhjP (BSU_10590): unknown
- yjkA (BSU_12240): unknown
   product: ABC transporter (membrane protein)
   localization: cell membrane [PMID 10092453]
- yjkB (BSU_12250): unknown
   product: ABC transporter (ATP-binding protein)
   localization: associated to the membrane (via yjkA) [PMID 10092453]
- ylmA (BSU_15340): unknown
- ytlA (BSU_30595): unknown
   product: putative ABC transporter (binding protein)
   localization: cell membrane (according to UniProt)
- ytlC (BSU_30610): unknown
   product: ABC transporter (ATP-binding protein)
- ytlD (BSU_30620): unknown
   product: ABC transporter (permease)
   localization: cell membrane (according to UniProt)
- ytrB (BSU_30450): unknown
   product: ABC transporter (ATP-binding protein)
   localization: cell membrane (via ytrC-ytrD) [PMID 10986249]
- ytrC (BSU_30440): unknown
   product: ABC transporter (hydrophobic protein, probably channel protein)
   localization: cell membrane (according to UniProt)
- ytrD (BSU_30430): unknown
   product: ABC transporter (hydrophobic protein, probably channel protein)
   localization: cell membrane [PMID 41347500]
- ytrE (BSU_30420): unknown
   product: ABC transporter (ATP-binding protein)
   reaction: ATP hydrolysis [PMID 41161309]
   kinetics: Vmax 248 ± 11 nmol ATP/min/mg [PMID 41161309]; Michaelis constant (Km) 317 ± 6 μM for ATP [PMID 41161309]
   localization: cell membrane (via ytrF) [PMID 41161309]
- ytrF (BSU_30410): unknown
   product: ABC transporter (membrane protein)
   localization: cell membrane [PMID 10986249]

Parent categories: Cellular processes > Transporters > ABC transporters
